MNXR123238: reaction in the MetaNetX namespace

Reaction: dimethyl sulfide (MNXM444) [side 1] + H2O (WATER) [side 1] = dimethyl sulfoxide (MNXM745) [side 1] + 2 e(-) (MNXM861) [side 2]
Not balanced or not checked. Transport between compartments.
Compounds:
- dimethyl sulfide (MNXM444; chebi:17437), C2H6S, charge 0, SMILES CSC
- H2O (WATER; mnx:WATER), H2O, charge 0, SMILES [H]O[H]
- dimethyl sulfoxide (MNXM745; chebi:28262), C2H6OS, charge 0, SMILES CS(C)=O
- e(-) (MNXM861; chebi:10545)

The same reaction in each source database:
- MetaCyc RXN0-5262: dimethyl sulfoxide [outside] + 2 H+ [outside] + 2 E- [inside] => dimethyl sulfide [outside] + H2O [outside]
